Type: synthetic organic

Targets:
ADAM10 [ADAM10] (inhibitor, inhibition, selective; pIC50 5.3; human; PMID 20197648)
ADAM17 [ADAM17] (inhibitor, inhibition; pIC50 3.3; human; PMID 20197648)

Ligand: GI254023X